MNXR108864: protein-N(pi)-phosphohistidine:salicin 6-phosphotransferase

Reaction: 2 H(+) (MNXM1) + salicin-6-phosphate (MNXM3356) + Protein histidine (MNXM3704) = salicin (MNXM2561) + Protein N(pi)-phospho-L-histidine (MNXM90093)
Mass and charge balanced.
Compounds:
- H(+) (MNXM1; mnx:PROTON), H, charge 1, SMILES [H+]
- salicin-6-phosphate (MNXM3356; chebi:64794), C13H17O10P, charge -2, SMILES O=P([O-])([O-])OC[C@H]1O[C@@H](OC2=C(CO)C=CC=C2)[C@H](O)[C@@H](O)[C@@H]1O
- Protein histidine (MNXM3704; keggC:C00615), C7H8N4O2*2, charge 0, SMILES [*]NC(=O)[C@H](CC1=CNC=N1)NC([*])=O
- salicin (MNXM2561; chebi:17814), C13H18O7, charge 0, SMILES OCC1=C(O[C@@H]2O[C@H](CO)[C@@H](O)[C@H](O)[C@H]2O)C=CC=C1
- Protein N(pi)-phospho-L-histidine (MNXM90093; keggC:C04261), C7H9N4O5P*2, charge 0, SMILES [*]NC(=O)[C@H](CC1=CN=CN1P(=O)(O)O)NC([*])=O
EC numbers: 2.7.1.-; 2.7.1.69 (Transferred entry: 2.7.1.191, 2.7.1.192, 2.7.1.193, 2.7.1.194, 2.7.1.195, 2.7.1.196, 2.7.1.197, 2.7.1.198, 2.7.1.199, 2.7.1.200, 2.7.1.201, 2.7.1.202, 2.7.1.203, 2.7.1.204, 2.7.1.205, 2.7.1.206, 2.7.1.207 and 2.7.1.208)

The same reaction in each source database:
- KEGG R04394 (protein-N(pi)-phosphohistidine:salicin 6-phosphotransferase): Protein N(pi)-phospho-L-histidine + Salicin <=> Protein histidine + Salicin 6-phosphate
- ModelSEED rxn06678 (Protein-N(pai)-phosphohistidine:sugar N(pai)-phosphotransferase; R04394; protein-N(pi)-phosphohistidine:salicin 6-phosphotransferase): Salicin + Protein N-pros-phosphohistidine = Salicin-6P + Protein histidine
